PPARGC1A (PPARG coactivator 1 alpha)
Homo sapiens, PhosphoSitePlus regulatory sites

Protein type: Nuclear receptor co-regulator; Transcription, coactivator/corepressor
UniProt: Q9UBK2

Modified sites with a known effect (8):
- K224 monomethylation: NDDPPHTkPTENRNS | function: activity, inhibited | process: cell growth, induced; apoptosis, inhibited | note: inhibits PGC-1a-mediated NRF1/2 activation and inhibits ROS productiion and mitochondrial biogenesis | PMID 31629659
- T263 phosphorylation: TTLSLPLtPESPNDP | function: protein stabilization | PMID 11741533
- S266 phosphorylation: SLPLTPEsPNDPKGS | function: protein stabilization | PMID 11741533
- K278 acetylation: KGSPFENkTIERTLS | process: transcription, inhibited | PMID 28340340
- T299 phosphorylation: AGLTPPTtPPHKANQ | function: protein stabilization | PMID 11741533
- K347 acetylation: QGNNSTKkGPEQSEL | process: transcription, inhibited | PMID 28340340
- S571 phosphorylation: RMRSRSRsFSRHRSC | function: activity, inhibited | PMID 19915805
- S636 phosphorylation: SRRPRYDsYEEYQHE | function: protein degradation; molecular association, regulation; ubiquitination; phosphorylation | process: carcinogenesis, induced; DNA repair, induced; apoptosis, inhibited | protein binding: RNF34 (induced) | note: decreases H2AX phosphorylation | PMID 36696363
